Organism: Bacillus velezensis (strain DSM 23117 / BGSC 10A6 / LMG 26770 / FZB42) (Bacillus amyloliquefaciens subsp. plantarum)

Sub-pathway: malonyl-CoA from acetyl-CoA
Step 1 of 1: Acetyl-coenzyme A carboxylase carboxyl transferase subunit alpha, gene accA (RBAM_026250), UniProt A7Z7K7, EC 2.1.3.15
  N(6)-carboxybiotinyl-L-lysyl-[protein] + acetyl-CoA = N(6)-biotinyl-L-lysyl-[protein] + malonyl-CoA [RHEA:54728]
  Location: Cytoplasm
  Evidence for the pathway: by sequence model
Step 1 of 1: Acetyl-coenzyme A carboxylase carboxyl transferase subunit beta, gene accD (RBAM_026260), UniProt A7Z7K8, EC 2.1.3.15
  N(6)-carboxybiotinyl-L-lysyl-[protein] + acetyl-CoA = N(6)-biotinyl-L-lysyl-[protein] + malonyl-CoA [RHEA:54728]
  Cofactors: Zn(2+)
  Location: Cytoplasm
  Function: Component of the acetyl coenzyme A carboxylase (ACC) complex. Biotin carboxylase (BC) catalyzes the carboxylation of biotin on its carrier protein (BCCP) and then the CO(2) group is transferred by the transcarboxylase to acetyl-CoA to form malonyl-CoA.
  Evidence for the pathway: by sequence model

Pathway: malonyl-CoA biosynthesis (lipid metabolism) in Bacillus velezensis (strain DSM 23117 / BGSC 10A6 / LMG 26770 / FZB42) (Bacillus amyloliquefaciens subsp. plantarum).
